Metabolic pathway of 17Beta-estradiol biosynthesis
Neonatal Exposure to Valproate Induces Long-Term Alterations in Steroid Hormone Levels in the Brain Cortex of Prepubertal Rats. Soon-Ae Kim, et al. Int J Mol Sci. 2023 Apr;24(7). PMC10094755, F6

Metabolic pathway of 17β-estradiol biosynthesis.

Candidate Homo sapiens genes, from OCR of the figure and alias matching: STAR, CYP11A1, HSD17B2, HSD3B2, HSD3B1, SRD5A1, HSD17B1, CYP19A1
